MNXR204976: reaction in the MetaNetX namespace

Reaction: ganglioside GM1 [side 1] = ganglioside GM1 [side 2]
Mass and charge balanced. Transport between compartments.
Compounds:
- ganglioside GM1 (MNXM1563993; vmhM:gm1_hs), C56H95N3O31*, charge -1, SMILES [*]C(=O)N[C@@H](CO[C@@H]1O[C@H](CO)[C@@H](O[C@@H]2O[C@H](CO)[C@H](O[C@@H]3O[C@H](CO)[C@H](O)[C@H](O[C@@H]4O[C@H](CO)[C@H](O)[C@H](O)[C@H]4O)[C@H]3NC(C)=O)[C@H](O[C@]3(C(=O)[O-])C[C@H](O)[C@@H](NC(C)=O)[C@H]([C@H](O)[C@H](O)CO)O3)[C@H]2O)[C@H](O)[C@H]1O)[C@H](O)/C=C/CCCCCCCCCCCCC

The same reaction in each source database:
- VMH GM1tg: ganglioside GM1 [extracellular] => ganglioside GM1 [Golgi]
- VMH GM1tl: ganglioside GM1 [extracellular] => ganglioside GM1 [lysosome]
- VMH HMR_0831: ganglioside GM1 [cytosol] => ganglioside GM1 [lysosome]
